Organism: Mus musculus
Source: PhosphoSitePlus disease-associated sites

Proteins with other changes (1):
- Ptpn6 (protein tyrosine phosphatase, non-receptor type 6): Y536-p deletion of site; Y564-p deletion of site; PMID 20858858

Disease: chronic myelogenous leukemia
